Curated chemical-gene interactions, Comparative Toxicogenomics Database
Organism: organism not stated

Interactions in context:
- [ALDOB protein results in increased metabolism of the compound] which results in increased chemical synthesis of fructose-1,6-diphosphate (PMID 15733923)
- [ALDOB protein results in increased metabolism of fructose-1-phosphate] which results in increased chemical synthesis of the compound (PMID 15733923)

Compound: Dihydroxyacetone Phosphate (MeSH D004099)
